MNXR177966: RXNQT-4346.c

Reaction: a proteinogenic amino acid + 2-Oxo-7-methylthioheptanoic acid = 2-Oxo-carboxylates + L-trihomomethionine
Not balanced or not checked.
Compounds:
- a proteinogenic amino acid (MNXM1075; metacycM:Amino-Acids-20), C2H4NO2*, charge 0, SMILES [*][C@H]([NH3+])C(=O)[O-]
- 2-Oxo-7-methylthioheptanoic acid (MNXM3820; chebi:80968), C8H14O3S, charge 0, SMILES CSCCCCCC(=O)C(=O)O
- 2-Oxo-carboxylates (MNXM481104; seedM:cpd21904), C2O3*, charge -1, SMILES [*]C(=O)C(=O)[O-]
- L-trihomomethionine (MNXM730749; chebi:134633), C8H17NO2S, charge 0, SMILES CSCCCCC[C@H]([NH3+])C(=O)[O-]
EC numbers: 2.6.1.-

The same reaction in each source database:
- ModelSEED rxn27070 (RXNQT-4346.c): 2-Oxo-7-methylthioheptanoic acid + Amino-Acids-20 = Trihomomethionine + 2-Oxo-carboxylates
